Relations of Homo sapiens SCN5A in PhosphoSitePlus, through Pathway Commons

SCN5A has its phosphorylation controlled by CAMK2A [PMID 12242273, 19666841, 21712546, 22101522, 22424773, 22514276 and 9 more]; CAMK2D [PMID 21712546, 22514276, 25501501, 25815641]; FYN [PMID 15831816, 34373326]; PRKAA1 [PMID 30759345]; PRKACA [PMID 12242273, 21712546, 22514276, 24795344, 25501501, 25815641]; PRKCA [PMID 19666841, 22101522, 25815641, 32209328].